flavin biosynthesis

Organism: Mycoplasma genitalium G37
Source: MgenCyc 16.0

Identifier: RIBOSYN2_PWY
Pathway class: Pathway
